RHEA:46004: 2-methylpropanal + NAD(+) + CoA = 2-methylpropanoyl-CoA + NADH + H(+)

Left side:
- 2-methylpropanal [isobutyraldehyde]: CHEBI:48943; formula C4H8O, charge 0; SMILES CC(C)C=O
- NAD(+) [NAD(1−)]: CHEBI:57540; formula C21H26N7O14P2, charge -1; SMILES NC(=O)c1ccc[n+]([C@@H]2O[C@H](COP(=O)([O-])OP(=O)([O-])OC[C@H]3O[C@@H](n4cnc5c(N)ncnc54)[C@H](O)[C@@H]3O)[C@@H](O)[C@H]2O)c1
- CoA [coenzyme A(4−)]: CHEBI:57287; formula C21H32N7O16P3S, charge -4; SMILES CC(C)(COP(=O)([O-])OP(=O)([O-])OC[C@H]1O[C@@H](n2cnc3c(N)ncnc32)[C@H](O)[C@@H]1OP(=O)([O-])[O-])[C@@H](O)C(=O)NCCC(=O)NCCS
Right side:
- 2-methylpropanoyl-CoA [isobutyryl-CoA(4−)]: CHEBI:57338; formula C25H38N7O17P3S, charge -4; SMILES CC(C)C(=O)SCCNC(=O)CCNC(=O)[C@H](O)C(C)(C)COP(=O)([O-])OP(=O)([O-])OC[C@H]1O[C@@H](n2cnc3c(N)ncnc32)[C@H](O)[C@@H]1OP(=O)([O-])[O-]
- NADH [NADH(2−)]: CHEBI:57945; formula C21H27N7O14P2, charge -2; SMILES NC(=O)C1=CN([C@@H]2O[C@H](COP(=O)([O-])OP(=O)([O-])OC[C@H]3O[C@@H](n4cnc5c(N)ncnc54)[C@H](O)[C@@H]3O)[C@@H](O)[C@H]2O)C=CC1
- H(+) [hydron]: CHEBI:15378; formula H, charge 1; SMILES [H+]
Reaction SMILES (left to right): [H]C(=O)C(C)C.NC(=O)C1=CC=C[N+]([C@@H]2O[C@H](COP(=O)([O-])OP(=O)([O-])OC[C@H]3O[C@@H](N4C=NC5=C4N=CN=C5N)[C@H](O)[C@@H]3O)[C@@H](O)[C@H]2O)=C1.CC(C)(COP(=O)([O-])OP(=O)([O-])OC[C@H]1O[C@@H](N2C=NC3=C2N=CN=C3N)[C@H](O)[C@@H]1OP(=O)([O-])[O-])[C@@H](O)C(=O)NCCC(=O)NCCS>>CC(C)C(=O)SCCNC(=O)CCNC(=O)[C@H](O)C(C)(C)COP(=O)([O-])OP(=O)([O-])OC[C@H]1O[C@@H](N2C=NC3=C2N=CN=C3N)[C@H](O)[C@@H]1OP(=O)([O-])[O-].NC(=O)C1=CN([C@@H]2O[C@H](COP(=O)([O-])OP(=O)([O-])OC[C@H]3O[C@@H](N4C=NC5=C4N=CN=C5N)[C@H](O)[C@@H]3O)[C@@H](O)[C@H]2O)C=CC1.[H+]
Status: approved, chemically balanced.

Literature: PMID:23614353
